A compound

Properties:
* Formula: C17H27NO6
* Exact mass: 341.1838
* Mol weight: 341.40

Classification:
* Phytochemical compounds > Alkaloids > Alkaloids derived from ornithine > Pyrrolizidine alkaloids

Name of this compound: Acetylintermedine
KEGG compound C16750

Cross-references:
* CAS: 74243-01-9
* PubChem: 96023274
* ChEBI: 80702
* KNApSAcK: C00026163
* NIKKAJI: J228.013B
